Regulator: PITX2 (paired like homeodomain 2)
Organism: Homo sapiens
Source: CollecTRI2
Regulator class: DNA-binding transcription factor
Content: signed links from curated resources and from text mining of abstracts (ExTRI2); counts in brackets are statements of an increase or a decrease

Activated targets (80):
- CDKN1A (cyclin dependent kinase inhibitor 1A): ExTRI2, NTNU Curated (17 up, 1 down); PMID 20816801, 23131154, 27270438, 27697592
- STAR (steroidogenic acute regulatory protein): ExTRI2; PMID 35300988
- CCND2 (cyclin D2): ExTRI2 (5 up, 0 down); PMID 20372070, 12629224, 12464179
- FGF10 (fibroblast growth factor 10): ExTRI2; PMID 22819677
- TFAP2B (transcription factor AP-2 beta): ExTRI2; PMID 26968737
- POMC (proopiomelanocortin): ExTRI2; PMID 10859489
- FGF16 (fibroblast growth factor 16): ExTRI2, TRRUST; PMID 24253043
- PPP1R1A (protein phosphatase 1 regulatory inhibitor subunit 1A): ExTRI2; PMID 19820068
- GGH (gamma-glutamyl hydrolase): ExTRI2 (3 up, 0 down); PMID 12130547, 20978111, 10859489, 10905370
- MYH1 (myosin heavy chain 1): ExTRI2; PMID 19407022
- IFITM1 (interferon induced transmembrane protein 1): ExTRI2; PMID 30025446
- RHOA (ras homolog family member A): ExTRI2, GEREDB (3 up, 0 down); PMID 11854422, 18940608, 25275299
- MYH6 (myosin heavy chain 6): ExTRI2; PMID 19407022
- HNF1A (HNF1 homeobox A): NTNU Curated; PMID 8622679
- CXCL6 (C-X-C motif chemokine ligand 6): ExTRI2, CytReg; PMID 27520585
- PPIG (peptidylprolyl isomerase G): ExTRI2; PMID 28678150
- CACNA1C (calcium voltage-gated channel subunit alpha1 C): ExTRI2; PMID 36763906
- PRL (prolactin): ExTRI2, TRRUST, NTNU Curated (7 up, 0 down); PMID 16879162, 12130547, 12223489, 17167399, 9685346, 10490637, 20978111, 10859489
- AXIN1 (axin 1): ExTRI2; PMID 37337632
- MYH7 (myosin heavy chain 7): ExTRI2; PMID 19407022
- CTNNB1 (catenin beta 1): ExTRI2 (3 up, 2 down); PMID 33587761, 35300988, 37337632, 30191949
- POU1F1 (POU class 1 homeobox 1): ExTRI2 (3 up, 1 down); PMID 20978111, 12130547, 15761027, 11807026
- EPCAM (epithelial cell adhesion molecule): ExTRI2; PMID 27697592
- NPPA (natriuretic peptide A): ExTRI2, GEREDB (2 up, 0 down); PMID 12692125, 15466416
- DKK2 (dickkopf Wnt signaling pathway inhibitor 2): ExTRI2 (4 up, 1 down); PMID 18367164, 20122913, 25044936, 28253399
- ZFHX3 (zinc finger homeobox 3): ExTRI2; PMID 26243430
- DVL1 (dishevelled segment polarity protein 1): ExTRI2; PMID 35300988
- MIR200C (microRNA 200c): ExTRI2; PMID 23863486
- FOXJ1 (forkhead box J1): ExTRI2, NTNU Curated, Pavlidis2021 (11 up, 0 down); PMID 18723525, 21504905
- MYOD1 (myogenic differentiation 1): ExTRI2, SIGNOR, GEREDB (9 up, 0 down); PMID 20978076, 21035439, 28298639, 16638982
- PPP2R2A (protein phosphatase 2 regulatory subunit Balpha): ExTRI2 (2 up, 0 down); PMID 26848620
- DKK4 (dickkopf Wnt signaling pathway inhibitor 4): ExTRI2; PMID 26400846
- LHB (luteinizing hormone subunit beta): ExTRI2 (2 up, 0 down); PMID 10859489, 19106114
- IRF6 (interferon regulatory factor 6): ExTRI2; PMID 27369589
- LHX6 (LIM homeobox 6): ExTRI2, TRRUST (3 up, 0 down); PMID 23229549
- GHET1 (gastric carcinoma proliferation enhancing transcript 1): ExTRI2 (2 up, 0 down); PMID 34372865
- PRLR (prolactin receptor): ExTRI2 (3 up, 1 down); PMID 20978111, 12223489, 12130547
- WNT1 (Wnt family member 1): ExTRI2; PMID 30191949
- MYH13 (myosin heavy chain 13): ExTRI2; PMID 19407022
- WNT8A (Wnt family member 8A): ExTRI2; PMID 26243430
- LGR5 (leucine rich repeat containing G protein-coupled receptor 5): ExTRI2; PMID 27697592
- DACT2 (dishevelled binding antagonist of beta catenin 2): ExTRI2, NTNU Curated (2 up, 0 down); PMID 23349981
- LHX3 (LIM homeobox 3): ExTRI2; PMID 15761027
- TRIO (trio Rho guanine nucleotide exchange factor): GEREDB; PMID 11854422
- MSC (musculin): ExTRI2; PMID 16638982, 17384148
- NKD1 (NKD inhibitor of Wnt signaling pathway 1): ExTRI2; PMID 26400846
- LEF1 (lymphoid enhancer binding factor 1): ExTRI2, TRRUST, NTNU Curated (21 up, 1 down); PMID 17785445, 15728254, 20816801, 26400846, 27660324, 37337632
- DLX2 (distal-less homeobox 2): ExTRI2, TFactS, NTNU Curated (7 up, 1 down); PMID 20100814, 11763998, 11929847, 31529555, 35872015, 21504905, 23349981, 15751970 and 1 more
- ACTA1 (actin alpha 1, skeletal muscle): ExTRI2; PMID 37337632
- FSHB (follicle stimulating hormone subunit beta): ExTRI2, TRRUST, TFactS, GEREDB, NTNU Curated, DoRothEA_A (8 up, 1 down); PMID 18339718, 18022758, 10859489
- FOS (Fos proto-oncogene, AP-1 transcription factor subunit): ExTRI2; PMID 37503198
- MIR203B (microRNA 203b): ExTRI2; PMID 23863486
- PITX2 (paired like homeodomain 2): NTNU Curated; PMID 20816801
- CCNA1 (cyclin A1): ExTRI2 (4 up, 0 down); PMID 24002705
- CCN2 (cellular communication network factor 2): ExTRI2 (2 up, 0 down); PMID 31871537
- KRT17 (keratin 17): GEREDB; PMID 19251162
- CYP11A1 (cytochrome P450 family 11 subfamily A member 1): ExTRI2; PMID 35300988
- LEFTY2 (left-right determination factor 2): GEREDB; PMID 10662647, 18222420
- MIR17HG (miR-17-92a-1 cluster host gene): ExTRI2; PMID 24927531
- CCND1 (cyclin D1): ExTRI2 (6 up, 0 down); PMID 12629224, 22615897, 20019746, 20372070
- ABCB1 (ATP binding cassette subfamily B member 1): ExTRI2, TRRUST (6 up, 0 down); PMID 23354914, 30742940
- GNRHR (gonadotropin releasing hormone receptor): ExTRI2; PMID 10859489
- MYF5 (myogenic factor 5): ExTRI2; PMID 21035439, 16638982
- MYC (MYC proto-oncogene, bHLH transcription factor): ExTRI2; PMID 12629224, 23354914
- RGS14 (regulator of G protein signaling 14): ExTRI2 (2 up, 0 down); PMID 18992738, 15112653
- SLC6A12 (solute carrier family 6 member 12): ExTRI2; PMID 16408195
- KCNN3 (potassium calcium-activated channel subfamily N member 3): ExTRI2; PMID 26243430
- FOXO6 (forkhead box O6): ExTRI2; PMID 30286078
- GNAI1 (G protein subunit alpha i1): ExTRI2; PMID 9182581
- CXCL8 (C-X-C motif chemokine ligand 8): ExTRI2; PMID 34756374
- CDK2 (cyclin dependent kinase 2): ExTRI2; PMID 27697592
- RAC1 (Rac family small GTPase 1): GEREDB; PMID 11854422
- KRT16 (keratin 16): GEREDB; PMID 19251162
- CYP19A1 (cytochrome P450 family 19 subfamily A member 1): ExTRI2; PMID 35300988
- TSHB (thyroid stimulating hormone subunit beta): ExTRI2; PMID 10859489
- SOX9 (SRY-box transcription factor 9): ExTRI2; PMID 27697592
- PLOD2 (procollagen-lysine,2-oxoglutarate 5-dioxygenase 2): ExTRI2 (2 up, 0 down); PMID 11157981, 17982271
- SUCLG1 (succinate-CoA ligase GDP/ADP-forming subunit alpha): ExTRI2; PMID 23734683, 33007266
- TCF21 (transcription factor 21): ExTRI2, GEREDB; PMID 17384148
- PLOD1 (procollagen-lysine,2-oxoglutarate 5-dioxygenase 1): ExTRI2, TRRUST (2 up, 0 down); PMID 21837767, 11157981, 12692125

Repressed targets (42):
- SCN9A (sodium voltage-gated channel alpha subunit 9): ExTRI2; PMID 36576241
- TBX15 (T-box transcription factor 15): ExTRI2; PMID 20129917
- TBX1 (T-box transcription factor 1): ExTRI2, SIGNOR, GEREDB (1 up, 6 down); PMID 20129917, 17384148, 38187542
- IL4 (interleukin 4): ExTRI2; PMID 18977218
- DEPDC1B (DEP domain containing 1B): ExTRI2 (0 up, 4 down); PMID 25704760
- SCN5A (sodium voltage-gated channel alpha subunit 5): ExTRI2 (0 up, 3 down); PMID 36868229, 27582060
- GJA1 (gap junction protein alpha 1): ExTRI2 (0 up, 3 down); PMID 36868229, 27582060
- SP7 (Sp7 transcription factor): ExTRI2, GEREDB (0 up, 4 down); PMID 17951577
- VEGFA (vascular endothelial growth factor A): ExTRI2; PMID 26656198
- TRPC4 (transient receptor potential cation channel subfamily C member 4): ExTRI2 (0 up, 2 down); PMID 26987813
- TERT (telomerase reverse transcriptase): NTNU Curated; PMID 18775701
- SLC22A3 (solute carrier family 22 member 3): ExTRI2 (0 up, 2 down); PMID 30742940
- ATP2A2 (ATPase sarcoplasmic/endoplasmic reticulum Ca2+ transporting 2): ExTRI2; PMID 26243430, 27582060
- MIR23B (microRNA 23b): ExTRI2; PMID 26055324
- BMP10 (bone morphogenetic protein 10): ExTRI2 (1 up, 2 down); PMID 32814717, 18292603
- MYOM2 (myomesin 2): ExTRI2; PMID 22408009
- MIR15B (microRNA 15b): ExTRI2 (1 up, 2 down); PMID 31871537, 26055324
- CDH1 (cadherin 1): ExTRI2 (1 up, 2 down); PMID 33587761, 30191949
- PAX7 (paired box 7): ExTRI2; PMID 35874842
- TBX6 (T-box transcription factor 6): ExTRI2, GEREDB (0 up, 2 down); PMID 20129917
- CDH2 (cadherin 2): ExTRI2 (1 up, 1 down); PMID 21726547, 30191949
- ADRB3 (adrenoceptor beta 3): ExTRI2 (0 up, 2 down); PMID 32153413
- TBX4 (T-box transcription factor 4): ExTRI2; PMID 20129917
- TNF (tumor necrosis factor): ExTRI2; PMID 18977218
- AKT1 (AKT serine/threonine kinase 1): ExTRI2 (1 up, 1 down); PMID 28921504, 30025446
- MGA (MAX dimerization protein MGA): ExTRI2; PMID 20129917
- SHOX2 (SHOX homeobox 2): ExTRI2; PMID 20457925, 23183193
- TBX2 (T-box transcription factor 2): ExTRI2, GEREDB (0 up, 2 down); PMID 20129917
- PLK1 (polo like kinase 1): ExTRI2; PMID 29423069
- RYR2 (ryanodine receptor 2): ExTRI2; PMID 27582060
- MIR503 (microRNA 503): ExTRI2; PMID 26055324
- VIM (vimentin): ExTRI2 (1 up, 1 down); PMID 37337632, 30191949
- DSP (desmoplakin): ExTRI2 (0 up, 3 down); PMID 36868229, 27582060
- TBX5 (T-box transcription factor 5): ExTRI2, GEREDB (0 up, 2 down); PMID 20129917
- MIR106B (microRNA 106b): ExTRI2; PMID 26055324
- EDN1 (endothelin 1): ExTRI2; PMID 18977218
- PITX1 (paired like homeodomain 1): ExTRI2; PMID 38187542, 21964592
- NOS3 (nitric oxide synthase 3): ExTRI2 (0 up, 2 down); PMID 24906011, 11960616
- MAPK1 (mitogen-activated protein kinase 1): ExTRI2 (1 up, 1 down); PMID 18977218, 29423069
- RGS3 (regulator of G protein signaling 3): ExTRI2; PMID 18977218
- SNAI2 (snail family transcriptional repressor 2): ExTRI2 (0 up, 2 down); PMID 33587761
- GNRH1 (gonadotropin releasing hormone 1): ExTRI2, TRRUST, SIGNOR (1 up, 4 down); PMID 19106114

Targets with no sign in the literature, given a positive sign by the database's default rules (43):
- COX7C (cytochrome c oxidase subunit 7C): ExTRI2; PMID 30143541
- VN1R17P (vomeronasal 1 receptor 17 pseudogene): ExTRI2; PMID 38203748, 18671964
- NR5A1 (nuclear receptor subfamily 5 group A member 1): ExTRI2; PMID 18417734
- CXCL12 (C-X-C motif chemokine ligand 12): ExTRI2; PMID 25482882
- COQ2 (coenzyme Q2, polyprenyltransferase): ExTRI2; PMID 36568976
- RUNX1 (RUNX family transcription factor 1): ExTRI2; PMID 38187542
- PLN (phospholamban): ExTRI2; PMID 26243430
- GNAQ (G protein subunit alpha q): ExTRI2; PMID 14634662
- NKX2-5 (NK2 homeobox 5): ExTRI2; PMID 12692125
- ABCC1 (ATP binding cassette subfamily C member 1 (ABCC1 blood group)): ExTRI2; PMID 30742940
- AR (androgen receptor): ExTRI2; PMID 22495974
- ID3 (inhibitor of DNA binding 3): ExTRI2; PMID 38187542
- WNT3A (Wnt family member 3A): ExTRI2; PMID 31043858
- BMP4 (bone morphogenetic protein 4): ExTRI2; PMID 22701669
- SF1 (splicing factor 1): ExTRI2; PMID 18417734
- OPRM1 (opioid receptor mu 1): ExTRI2; PMID 26364547
- GNB5 (G protein subunit beta 5): ExTRI2; PMID 36228439, 12606627
- SOX2 (SRY-box transcription factor 2): ExTRI2; PMID 27660324, 32439755, 38187542
- WNT5A (Wnt family member 5A): ExTRI2, TRRUST; PMID 23250740
- CASQ2 (calsequestrin 2): ExTRI2; PMID 26243430
- CSRP3 (cysteine and glycine rich protein 3): ExTRI2; PMID 16638982
- MYH9 (myosin heavy chain 9): GEREDB; PMID 14517993
- DAAM2 (dishevelled associated activator of morphogenesis 2): ExTRI2; PMID 24091006
- SMYD1 (SET and MYND domain containing 1): ExTRI2; PMID 16638982
- MYRF (myelin regulatory factor): ExTRI2; PMID 22860089
- NKX2-3 (NK2 homeobox 3): ExTRI2; PMID 38187542
- MYOG (myogenin): ExTRI2; PMID 16638982
- IGF1R (insulin like growth factor 1 receptor): ExTRI2; PMID 22495974
- ZNF536 (zinc finger protein 536): ExTRI2; PMID 38187542
- ABCG2 (ATP binding cassette subfamily G member 2 (JR blood group)): ExTRI2; PMID 30742940
- NFIX (nuclear factor I X): ExTRI2; PMID 38187542
- WNT2 (Wnt family member 2): ExTRI2, TRRUST; PMID 23250740
- GAD2 (glutamate decarboxylase 2): ExTRI2; PMID 16408195
- GRHL3 (grainyhead like transcription factor 3): ExTRI2; PMID 38187542
- SOX17 (SRY-box transcription factor 17): GEREDB; PMID 11203696
- GSC (goosecoid homeobox): GEREDB; PMID 11203696, 10662647
- SHROOM3 (shroom family member 3): ExTRI2; PMID 21726547
- NFE2L1 (NFE2 like bZIP transcription factor 1): ExTRI2; PMID 33376579
- TFAM (transcription factor A, mitochondrial): ExTRI2; PMID 33376579
- CYP4F3 (cytochrome P450 family 4 subfamily F member 3): ExTRI2; PMID 28678150
- BBS5 (Bardet-Biedl syndrome 5): ExTRI2; PMID 27520585
- TP63 (tumor protein p63): ExTRI2; PMID 38187542
- SLC13A3 (solute carrier family 13 member 3): ExTRI2, TRRUST; PMID 21873665
